Reaction: 1,2-Diacyl-sn-glycerol(18:2(9Z,12Z)/20:5(5Z,8Z,11Z,14Z,17Z)) + (9Z,12Z)-octadecadienoate = Triacylglycerol (18:2(9Z,12Z)/20:5(5Z,8Z,11Z,14Z,17Z)/18:2(9Z,12Z)) + H2O
Not balanced or not checked.
Compounds:
- 1,2-Diacyl-sn-glycerol(18:2(9Z,12Z)/20:5(5Z,8Z,11Z,14Z,17Z)) (MNXM1091559; biggM:12dgr182n6205n3)
- (9Z,12Z)-octadecadienoate (MNXM1108069; chebi:30245), C18H31O2, charge -1, SMILES CCCCC/C=C\C/C=C\CCCCCCCC(=O)[O-]
- Triacylglycerol (18:2(9Z,12Z)/20:5(5Z,8Z,11Z,14Z,17Z)/18:2(9Z,12Z)) (MNXM1094223; biggM:tag182n6205n3182n6)
- H2O (WATER; mnx:WATER), H2O, charge 0, SMILES [H]O[H]

The same reaction in each source database:
- BiGG: H+ + Linoleic acid (all cis C18:2) n-6 + 1,2-Diacyl-sn-glycerol(18:2(9Z,12Z)/20:5(5Z,8Z,11Z,14Z,17Z)) = H2O H2O + Triacylglycerol (18:2(9Z,12Z)/20:5(5Z,8Z,11Z,14Z,17Z)/18:2(9Z,12Z))

Names: Triacylglycerol acylhydrolase (18:2(9Z,12Z)/20:5(5Z,8Z,11Z,14Z,17Z)/18:2(9Z,12Z))

Source identifiers: BiGG TAGAH_LNA_EPA_LNA_c
MetaNetX MNXR162850
